LEPROTL1
Organism: Homo sapiens
Identifier: O95214
Protein name: Leptin receptor overlapping transcript-like 1

Regulation collected from pathway and interaction resources:
- FOXP3 (Forkhead box protein P3) regulates transcription of LEPROTL1 [HTRIdb; PMID 20554955]
- Binding partners, no direction known: EDA [HuRI, IntAct; PMID 31515488, 32296183]; KLRG1 [HPRD, HuRI, IntAct, SPIKE; PMID 16189514, 32296183]; MSR1 [HuRI, IntAct; PMID 31515488, 32296183]

Intercellular roles and location: intracellular, transmembrane